Organism: Plasmodium falciparum 3D7
Source: Malaria Parasite Metabolic Pathways (MPMP)

Proteins in the map:
- Med10: PF3D7_0707600 (mediator of RNA polymerase II transcription subunit 10)
- Med11: PF3D7_0505900 (mediator of RNA polymerase II transcription subunit 11,)
- Med14: PF3D7_0709300 (mediator of RNA polymerase II transcription subunit 14, putative)
- Med17: PF3D7_0520200 (mediator of RNA polymerase II transcription subunit 17)
- Med18: PF3D7_1213200 (mediator of RNA polymerase II transcription subunit 18,)
- Med20: PF3D7_1463000 (mediator of RNA polymerase II transcription subunit 20)
- Med21-1: PF3D7_1126400 (mediator of RNA polymerase II transcription subunit 21)
- Med21-2: PF3D7_1469800 (mediator of RNA polymerase II transcription subunit 21)
- Med31: PF3D7_1475000 (mediator of RNA polymerase ii transcription subunit 31, putative)
- Med4: PF3D7_1465200 (mediator of RNA polymerase II transcription subunit 4)
- Med6: PF3D7_0411100 (mediator of RNA polymerase II transcription subunit 8,)
- Med7: PF3D7_0822100 (mediator of RNA polymerase II transcription subunit 7, putative)
- Med8: PF3D7_0411100 (mediator of RNA polymerase II transcription subunit 8,)
- Med9: PF3D7_1446700 (mediator of RNA polymerase II transcription subunit 9)
- phosphorylated ctd interacting factor 1 ww domain-containing protein, putative: PF3D7_0822200
- Pol II (EC 2.7.7.6): PF3D7_0110400 (DNA-directed RNA polymerase II subunit RPB9, putative); PF3D7_0205500 (DNA-directed RNA polymerase II 16 kDa subunit, putative); PF3D7_0215700 (DNA-directed RNA polymerase II subunit RPB2); PF3D7_0318200 (DNA-directed RNA polymerase II subunit RPB1); PF3D7_0708100 (DNA-directed RNA polymerases I, II, and III subunit RPABC5, putative); PF3D7_0923000 (DNA-directed RNA polymerase II subunit RPB3); PF3D7_1027400 (DNA-directed RNA polymerase II subunit RPB7, putative); PF3D7_1213700 (DNA-directed RNA polymerases I, II, and III subunit RPABC3, putative); PF3D7_1304900 (DNA-directed RNA polymerase II subunit RPB11, putative); PF3D7_1364800 (DNA-directed RNA polymerases I, II, and III subunit RPABC1, putative); PF3D7_1404000 (DNA-directed RNA polymerase II subunit RPB4, putative)
- TBP: PF3D7_0506200 (TATA-box-binding protein)
- TFIIA: PF3D7_0716400 (transcription initiation factor IIA subunit 1, putative); PF3D7_1250700 (transcription initiation factor iia subunit 2, putative)
- TFIIB: PF3D7_0110800 (transcription initiation factor TFIIB, putative)
- TFIID: PF3D7_1428800 (transcription initiation TFIID-like, putative)
- TFIIE: PF3D7_0717300 (transcription initiation factor IIE subunit alpha, putative)
- TFIIF: PF3D7_1144600 (transcription initiation factor IIF subunit beta, putative)
- TFIIH (EC 3.6.4.12): PF3D7_1037600 (TFIIH basal transcription factor complex helicase XBP subunit, putative)
- TFIIS: PF3D7_0714500 (transcription elongation factor s-II, putative)

The pathway described above is: Transcriptional mediator complex

Category: Genetic Information Processing > Transcription- Biogenesis of RNA
